Regulon: HcpR regulon
Species: Geobacter sp. FRC-32
Database: RegPrecise 3
Biological process: Nitrosative stress response
Effector: Nitric oxide
Regulator family: CRP
Regulator locus tag: Geob_1003
Regulog: HcpR - Desulfuromonadales
Regulator type: Transcription factor
Regulation mode: activator
Size: 7 genes in 4 operons
Method: comparative genomics reconstruction; positions are relative to the first gene's start codon

Regulated operons:
- ygbA-frdX1. Site: ATTTGACTTTTGTCATAT at -39 (score 4.7). Genes: ygbA (Geob_1234): hypothetical protein involved in nitrosative stress; frdX1 (Geob_1235): Ferredoxin fused to uncharacterized domain.
- COG1917. Site: TCTTGACCTGCATCAATT at -87 (score 5). Genes: COG1917 (Geob_1248): hypothetical protein.
- hcp. Site: TATTGACTTTTGTCAAAG at -150 (score 4.8). Genes: hcp (Geob_1617): Hydroxylamine reductase (EC 1.7.-.-).
- SSF140683-frdX2-COG3945. Site: TTTTGACCCAGGTCATAA at -73 (score 5.4). Genes: SSF140683 (Geob_0943): SP0561-like superfamily hypothetical protein; frdX2 (Geob_0944): Ferredoxin fused to uncharacterized domain; COG3945 (Geob_0945): Hemerythrin HHE cation binding domain hypothetical protein.
